glycerylphosphoinositol
Salmo salar, Comparative Toxicogenomics Database, MeSH C014575

Effects on cell and tissue processes:
- [Glyphosate results in decreased regulation of cellular metabolic process] which results in decreased abundance of glycerylphosphoinositol, in Hepatocytes (PMID 35429611)
